Curated chemical-gene interactions, Comparative Toxicogenomics Database (part 2 of 2)
Organism: Homo sapiens

- GSTO1 protein results in increased chemical synthesis of the compound (PMID 12928150, 16930657)
- [GSTO1 protein results in increased metabolism of monomethylarsonic acid] which results in increased chemical synthesis of the compound (PMID 12928150)
- [the compound affects the acetylation of H3-4 protein] which affects the methylation of H4C6 promoter (PMID 18448484)
- [the compound affects the acetylation of H3-4 protein] which affects the methylation of IFITM2 promoter (PMID 18448484)
- [the compound affects the acetylation of H3-4 protein] which affects the methylation of IL11RA promoter (PMID 18448484)
- [the compound affects the acetylation of H3-4 protein] which affects the methylation of ISG15 promoter (PMID 18448484)
- [the compound affects the acetylation of H3-4 protein] which affects the methylation of KCNK10 promoter (PMID 18448484)
- [the compound affects the acetylation of H3-4 protein] which affects the methylation of KLRF1 promoter (PMID 18448484)
- [the compound affects the acetylation of H3-4 protein] which affects the methylation of KRT7 promoter (PMID 18448484)
- [the compound affects the acetylation of H3-4 protein] which affects the methylation of LHPP promoter (PMID 18448484)
- [the compound affects the acetylation of H3-4 protein] which affects the methylation of NEFL promoter (PMID 18448484)
- [the compound affects the acetylation of H3-4 protein] which affects the methylation of OSCAR promoter (PMID 18448484)
- [the compound affects the acetylation of H3-4 protein] which affects the methylation of PCDHGB2 promoter (PMID 18448484)
- [the compound affects the acetylation of H3-4 protein] which affects the methylation of PKD2L2 promoter (PMID 18448484)
- [the compound affects the acetylation of H3-4 protein] which affects the methylation of PRTFDC1 promoter (PMID 18448484)
- [the compound affects the acetylation of H3-4 protein] which affects the methylation of PSMB9 promoter (PMID 18448484)
- [the compound affects the acetylation of H3-4 protein] which affects the methylation of RAPGEF5 promoter (PMID 18448484)
- [the compound affects the acetylation of H3-4 protein] which affects the methylation of RNF32 promoter (PMID 18448484)
- [the compound affects the acetylation of H3-4 protein] which affects the methylation of RSAD2 promoter (PMID 18448484)
- [the compound affects the acetylation of H3-4 protein] which affects the methylation of SLC52A3 promoter (PMID 18448484)
- [the compound affects the acetylation of H3-4 protein] which affects the methylation of SPARC promoter (PMID 18448484)
- [the compound affects the acetylation of H3-4 protein] which affects the methylation of STARD10 promoter (PMID 18448484)
- [the compound affects the acetylation of H3-4 protein] which affects the methylation of SYT5 promoter (PMID 18448484)
- [the compound affects the acetylation of H3-4 protein] which affects the methylation of TGFB1 promoter (PMID 18448484)
- [the compound affects the acetylation of H3-4 protein] which affects the methylation of THEM4 promoter (PMID 18448484)
- [the compound affects the acetylation of H3-4 protein] which affects the methylation of TRPM4 promoter (PMID 18448484)
- [the compound affects the acetylation of H3-4 protein] which affects the methylation of TSPAN7 promoter (PMID 18448484)
- [the compound affects the acetylation of H3-4 protein] which affects the methylation of TSSC4 promoter (PMID 18448484)
- [the compound affects the acetylation of H3-4 protein] which affects the methylation of WBP1L promoter (PMID 18448484)
- [the compound affects the acetylation of H3-4 protein] which affects the methylation of ZSCAN12 promoter (PMID 18448484)
- Vorinostat inhibits the reaction [the compound results in increased expression of HDAC1 mRNA] (PMID 23891734)
- [Vorinostat co-treated with the compound] results in decreased expression of HDAC2 mRNA (PMID 23891734)
- [Vorinostat co-treated with the compound] results in decreased expression of HDAC4 mRNA (PMID 23891734)
- [Vorinostat co-treated with the compound] results in decreased expression of HDAC5 mRNA (PMID 23891734)
- [Vorinostat co-treated with the compound] results in decreased expression of HDAC6 mRNA (PMID 23891734)
- [Vorinostat co-treated with the compound] results in decreased expression of HDAC7 mRNA (PMID 23891734)
- [Vorinostat co-treated with the compound] results in decreased expression of HDAC8 mRNA (PMID 23891734)
- Vorinostat inhibits the reaction [the compound results in increased expression of HDAC9 mRNA] (PMID 23891734)
- HEMK2 protein affects the susceptibility to the compound (PMID 21193388)
- [HEMK2 protein results in increased metabolism of the compound] which results in increased chemical synthesis of dimethylarsinous acid (PMID 21193388)
- HEMK2 protein results in increased methylation of the compound (PMID 25997655)
- Decitabine inhibits the reaction [the compound results in decreased expression of IGFBP5 mRNA] (PMID 16507463)
- the compound results in increased phosphorylation of and affects the localization of JUN protein (PMID 20045430)
- KAT8 protein affects the susceptibility to the compound (PMID 19732783)
- the compound inhibits the reaction [KEAP1 protein mutant form results in increased ubiquitination of NFE2L2 protein] (PMID 18417180)
- the compound inhibits the reaction [KEAP1 protein results in increased ubiquitination of NFE2L2 protein] (PMID 18417180)
- the compound promotes the reaction [KEAP1 protein binds to NFE2L2 protein] (PMID 18417180)
- Decitabine inhibits the reaction [the compound results in decreased expression of MMP2 mRNA] (PMID 16507463)
- the compound promotes the reaction [NFKB1 protein binds to PTEN promoter] (PMID 28823542)
- Acetylcysteine inhibits the reaction [[the compound co-treated with dimethylarsinous acid co-treated with Arsenic Trioxide] results in increased cleavage of PARP1 protein] (PMID 29774349)
- benzyloxycarbonyl-valyl-alanyl-aspartic acid analog inhibits the reaction [[the compound co-treated with dimethylarsinous acid co-treated with Arsenic Trioxide] results in increased cleavage of PARP1 protein] (PMID 29774349)
- [the compound co-treated with dimethylarsinous acid co-treated with Arsenic Trioxide] results in increased cleavage of PARP1 protein (PMID 29774349)
- the compound inhibits the reaction [Hydrogen Peroxide results in increased activity of PARP1 protein] (PMID 17011244)
- Zinc inhibits the reaction [the compound results in decreased activity of PARP1 protein] (PMID 21925530)
- [the compound co-treated with dimethylarsinous acid co-treated with Arsenic Trioxide] results in increased degradation of PML protein (PMID 29774349)
- the compound results in increased sumoylation of and results in increased ubiquitination of and results in increased degradation of PML protein (PMID 28125064)
- the compound results in increased sumoylation of and results in increased ubiquitination of and results in increased degradation of PML protein mutant form (PMID 28125064)
- [the compound co-treated with dimethylarsinous acid co-treated with Arsenic Trioxide] results in increased expression of PRAM1 protein (PMID 29774349)
- 2-(2-amino-3-methoxyphenyl)-4H-1-benzopyran-4-one inhibits the reaction [the compound results in increased expression of PTGS2 protein] (PMID 17093206)
- 2-(4-morpholinyl)-8-phenyl-4H-1-benzopyran-4-one inhibits the reaction [the compound results in increased expression of PTGS2 protein] (PMID 17093206)
- 4557 W inhibits the reaction [the compound results in increased expression of PTGS2 protein] (PMID 17093206)
- [AG 1879 results in decreased activity of SRC protein] inhibits the reaction [the compound results in increased expression of PTGS2 protein] (PMID 17093206)
- Melatonin inhibits the reaction [the compound results in increased expression of PTGS2 mRNA] (PMID 18588940)
- Potassium Iodide inhibits the reaction [the compound results in increased expression of PTGS2 mRNA] (PMID 18588940)
- SRC protein affects the reaction [the compound results in increased expression of PTGS2 protein] (PMID 17093206)
- Potassium Iodide inhibits the reaction [the compound results in increased expression of SOD2 protein] (PMID 18588940)
- Potassium Iodide inhibits the reaction [the compound results in increased phosphorylation of SRC protein] (PMID 18588940)
- [the compound co-treated with dimethylarsinous acid co-treated with Arsenic Trioxide] results in increased localization of SUMO1 protein (PMID 29774349)
- [the compound results in increased abundance of Reactive Oxygen Species] which results in decreased expression of TERT mRNA (PMID 18336854)
- Lipopolysaccharides inhibits the reaction [the compound results in increased expression of TNF mRNA] (PMID 24140498)
- Lipopolysaccharides inhibits the reaction [the compound results in increased secretion of TNF protein] (PMID 24140498)
- the compound inhibits the reaction [7,8-Dihydro-7,8-dihydroxybenzo(a)pyrene 9,10-oxide results in increased expression of and results in increased phosphorylation of and results in increased localization of and results in increased activity of TP53 protein] (PMID 18085531)
- TP53 protein results in increased susceptibility to the compound (PMID 18085531)
- the compound results in increased expression of and results in decreased activity of TXNRD1 protein (PMID 19095002)

Effects on cell and tissue processes:
- [the compound co-treated with dimethylarsinous acid co-treated with Arsenic Trioxide] results in increased apoptotic process, in Blood, Cell Line, Tumor (PMID 29774349)
- [the compound co-treated with dimethylarsinous acid co-treated with Arsenic Trioxide] results in increased cell differentiation, in Blood, Cell Line, Tumor (PMID 29774349)
- Cholesterol inhibits the reaction [the compound results in decreased cell population proliferation], in Skin, Fibroblasts, Cell Line, Tumor (PMID 24625837)
- Cholesterol inhibits the reaction [the compound results in decreased cell population proliferation], in HEK293 Cells (PMID 24625837)
- Cholesterol inhibits the reaction [the compound results in decreased cell population proliferation], in Skin, Fibroblasts, Cell Line (PMID 24625837)
- the compound results in decreased cell population proliferation, in Skin, Fibroblasts, Cell Line, Tumor (PMID 24625837)
- the compound results in decreased cell population proliferation, in HEK293 Cells (PMID 24625837)
- the compound results in decreased cell population proliferation, in Skin, Fibroblasts, Cell Line (PMID 24625837)
- the compound results in decreased cellular metabolic process, in Urinary Bladder, Epithelial Cells, Cell Line, Transformed (PMID 38630284)
- [[Proanthocyanidins affects cellular response to arsenic-containing substance] which affects the metabolism of Arsenic Trioxide] which results in increased abundance of the compound, in Hepatocytes, Cell Line (PMID 31355259)
- Glutathione deficiency promotes the reaction [the compound results in increased cellular response to DNA damage stimulus], in Prostate, Cell Line (PMID 23301828)
- the compound results in increased cellular response to DNA damage stimulus, in Prostate, Cell Line (PMID 23301828)
- the compound results in decreased cholesterol biosynthetic process, in Skin, Fibroblasts, Cell Line, Tumor (PMID 24625837)
- the compound results in decreased cholesterol biosynthetic process, in HEK293 Cells (PMID 24625837)
- the compound results in decreased cholesterol biosynthetic process, in Skin, Fibroblasts, Cell Line (PMID 24625837)
- the compound results in increased histone H3 deacetylation, in Urothelium, Cell Line, Transformed (PMID 28823542)
- the compound results in increased histone H3-K18 acetylation, in Urothelium, Cell Line (PMID 29966674)
- the compound results in increased histone H3-K23 acetylation, in Urothelium, Cell Line (PMID 29966674)
- the compound results in increased histone H3-K4 acetylation, in Urothelium, Cell Line (PMID 29966674)
- the compound results in decreased histone H3-K4 monomethylation, in Urothelium, Cell Line (PMID 29966674)
- the compound results in decreased histone H4-K12 acetylation, in Urothelium, Cell Line (PMID 29966674)
- the compound results in decreased histone H4-K5 acetylation, in Urothelium, Cell Line (PMID 29966674)
- the compound results in decreased histone H4-K8 acetylation, in Urothelium, Cell Line (PMID 29966674)
- the compound results in increased negative regulation of histone H4-K16 acetylation, in Urothelium, Cell Line (PMID 29966674)
- [the compound co-treated with dimethylarsinous acid co-treated with Arsenic Trioxide] results in increased PML body, in Blood, Cell Line, Tumor (PMID 29774349)
- the compound results in increased positive regulation of cell population proliferation, in Urinary Bladder, Epithelial Cells, Cell Line, Tumor (PMID 25177542)
- the compound results in increased positive regulation of histone H3-K14 acetylation, in Urothelium, Cell Line (PMID 29966674)
- the compound results in increased positive regulation of histone H3-K27 acetylation, in Urothelium, Cell Line (PMID 29966674)
- the compound results in increased positive regulation of histone H3-K27 methylation, in Urothelium, Cell Line (PMID 29966674)
- the compound results in increased positive regulation of histone H3-K27 trimethylation, in Urothelium, Cell Line, Transformed (PMID 28823542)
- the compound results in increased positive regulation of histone H3-K9 acetylation, in Urothelium, Cell Line (PMID 29966674)
- the compound results in increased positive regulation of histone H3-K9 methylation, in Urothelium, Cell Line (PMID 29966674)
- the compound results in increased positive regulation of histone H3-K9 trimethylation, in Urothelium, Cell Line, Transformed (PMID 28823542)
- the compound results in increased positive regulation of NF-kappaB transcription factor activity, in Urothelium, Cell Line, Transformed (PMID 28823542)
- the compound results in increased positive regulation of protein oligomerization, in HEK293 Cells (PMID 28125064)
- [the compound co-treated with dimethylarsinous acid co-treated with Arsenic Trioxide] results in increased reactive oxygen species biosynthetic process, in Blood, Cell Line, Tumor (PMID 29774349)
- the compound results in increased reactive oxygen species biosynthetic process, in Hep G2 Cells (PMID 28189647)
- the compound results in increased reactive oxygen species metabolic process, in Urinary Bladder, Epithelial Cells, Cell Line, Transformed (PMID 38630284)
- [the compound results in increased reactive oxygen species metabolic process] which results in increased abundance of Reactive Oxygen Species, in Urinary Bladder, Epithelial Cells, Cell Line, Transformed (PMID 38630284)
- [[Unithiol affects xenobiotic metabolic process] which results in decreased methylation of arsenite] which results in decreased chemical synthesis of the compound, in Hep G2 Cells (PMID 25194983)
- [Unithiol affects xenobiotic metabolic process] which results in increased secretion of the compound, in Hep G2 Cells (PMID 25194983)

Compound: monomethylarsonous acid (MeSH C406082)
